LIFR signalling
Organism: Mus musculus
Source: CellChatDB v2

Ligand -> receptor pairs (+ joins subunits):
Cntf -> Cntfr+Lifr+Il6st (secreted signaling; KEGG: mmu04060)
Clcf1 -> Cntfr+Lifr+Il6st (secreted signaling; KEGG: mmu04060)
Ctf1 -> Lifr+Il6st (secreted signaling; KEGG: mmu04060)
Lif -> Lifr+Il6st (secreted signaling; KEGG: mmu04060)

Ligand-side genes: Clcf1 (Cardiotrophin-like cytokine factor 1); Cntf (Ciliary neurotrophic factor); Ctf1 (Cardiotrophin-1); Lif (Leukemia inhibitory factor)
Receptor genes: Cntfr (Ciliary neurotrophic factor receptor subunit alpha); Il6st (Interleukin-6 receptor subunit beta); Lifr (Leukemia inhibitory factor receptor)